MNXR179711: peroxidase, putative

Reaction: (E)-4-coumaroyl alcohol = lignin
Not balanced or not checked.
Compounds:
- (E)-4-coumaroyl alcohol (MNXM1368977; chebi:64555), C9H10O2, charge 0, SMILES OC/C=C/C1=CC=C(O)C=C1
- lignin (MNXM60109; chebi:6457)
EC numbers: 1.11.1.7 (peroxidase)

The same reaction in each source database:
- ModelSEED rxn31249 (peroxidase, putative; R_R04007_c): p-Coumaryl alcohol = Lignin
